zgc:77439 (ZFIN:ZDB-GENE-031010-24)
GO-CAM causal activity model. Organism: Danio rerio.

Annotated activities:
- zgc:77439 acts causally upstream of or within cellular response to xenobiotic stimulus [PMID 18618001]